EC 1.1.1.11: D-arabinitol 4-dehydrogenase

Reaction catalysed:
- D-arabinitol + NAD(+) = D-xylulose + NADH + H(+)
Class: Oxidoreductases (EC 1.-.-.-) > Acting on the CH-OH group of donors (EC 1.1.-.-) > With NAD(+) or NADP(+) as acceptor (EC 1.1.1.-)
Rhea reactions: D-arabinitol + NAD(+) = D-xylulose + NADH + H(+) (RHEA:17921)
Pathways recorded on its proteins:
- Carbohydrate metabolism; D-arabinitol metabolism (3)

Swiss-Prot proteins (3 in 3 organisms):
- Klebsiella pneumoniae: dalD (O52720)
- Ralstonia nicotianae (strain ATCC BAA-1114 / GMI1000) (Ralstonia solanacearum): dalD (P58708)
- Yersinia pestis: dalD (P58709)
